Acmsd: innate immunity interactions
Curated in InnateDB. Organism: Mus musculus.

- Stat4 interacts with Acmsd (transcriptional regulation; Acmsd dna). chromatin immunoprecipitation array, CD4-positive helper T cell, PMID 19710469